# UDP-3-O-acyl-N-acetylglucosamine deacetylase
EC 3.5.1.108
Class: Hydrolases > Acting on carbon-nitrogen bonds, other than peptide bonds > In linear amides
Systematic name: UDP-3-O-[(3R)-3-hydroxyacyl]-N-acetyl-alpha-D-glucosamine amidohydrolase
Also called: LpxC protein; LpxC enzyme; LpxC deacetylase; deacetylase LpxC; UDP-3-O-acyl-GlcNAc deacetylase; UDP-3-O-((R)-3-hydroxymyristoyl)-N-acetylglucosamine deacetylase; UDP-(3-O-acyl)-N-acetylglucosamine deacetylase; UDP-3-O-(R-3-hydroxymyristoyl)-N-acetylglucosamine deacetylase; UDP-(3-O-(R-3-hydroxymyristoyl))-N-acetylglucosamine deacetylase; UDP-3-O-[(3R)-3-hydroxymyristoyl]-N-acetylglucosamine amidohydrolase

## Reaction
  a UDP-3-O-[(3R)-3-hydroxyacyl]-N-acetyl-alpha-D-glucosamine + H2O = a UDP-3-O-[(3R)-3-hydroxyacyl]-alpha-D-glucosamine + acetate

## Reactions in KEGG
  UDP-3-O-(3-hydroxytetradecanoyl)-N-acetylglucosamine + H2O <=> UDP-3-O-(3-hydroxytetradecanoyl)-D-glucosamine + Acetate (R04587)
  UDP-3-O-[(3R)-3-hydroxyacyl]-N-acetyl-alpha-D-glucosamine + H2O <=> UDP-3-O-[(3R)-3-hydroxyacyl]-alpha-D-glucosamine + Acetate (R12926)

## Substrates
  UDP-3-O-[(3R)-3-hydroxyacyl]-N-acetyl-alpha-D-glucosamine; H2O

## Products
  UDP-3-O-[(3R)-3-hydroxyacyl]-alpha-D-glucosamine; acetate

## Pathways
  Lipopolysaccharide biosynthesis (map00540)
  Metabolic pathways (map01100)

## Comment
  A zinc protein. The enzyme catalyses a committed step in the biosynthesis of lipid A.

## Orthologs
  UDP-3-O-[3-hydroxymyristoyl] N-acetylglucosamine deacetylase (lpxC, K02535): Arabidopsis LpxC1, LpxC3, LpxC4, LpxC5; E. coli lpxC
  UDP-3-O-[3-hydroxymyristoyl] N-acetylglucosamine deacetylase / 3-hydroxyacyl-[acyl-carrier-protein] dehydratase (lpxC-fabZ, K16363)

## History
  EC 3.5.1.108 created 2010, modified 2021

## References
  Hernick M et al. UDP-3-O-((R)-3-hydroxymyristoyl)-N-acetylglucosamine deacetylase functions through a general acid-base catalyst pair mechanism. J Biol Chem 280:16969-78 (2005) PMID:15705580
  Jackman JE et al. UDP-3-O-(R-3-hydroxymyristoyl)-N-acetylglucosamine deacetylase of Escherichia coli is a zinc metalloenzyme. Biochemistry 38:1902-11 (1999) PMID:10026271
  Hyland SA et al. Cloning, expression, and purification of UDP-3-O-acyl-GlcNAc deacetylase from Pseudomonas aeruginosa: a metalloamidase of the lipid A biosynthesis pathway. J Bacteriol 179:2029-37 (1997) PMID:9068651
  Wang W et al. A fluorescence-based homogeneous assay for measuring activity of UDP-3-O-(R-3-hydroxymyristoyl)-N-acetylglucosamine deacetylase. Anal Biochem 290:338-46 (2001) PMID:11237337
  Whittington DA et al. Crystal structure of LpxC, a zinc-dependent deacetylase essential for endotoxin biosynthesis. Proc Natl Acad Sci U S A 100:8146-50 (2003) PMID:12819349
  Mochalkin I et al. Crystal structure of LpxC from Pseudomonas aeruginosa complexed with the potent BB-78485 inhibitor. Protein Sci 17:450-7 (2008) PMID:18287278
